# Guided Entry of Tail-anchored Protein (GET) Superfamily (Transporter Classification Database)

In Eukaryotes, tail-anchored proteins use a distinctive pathway for insertion. Animal systems are in TC# 3.A.19 while Fungal systems are in TC# 3.A.21. 3-D structural analyses suggest that the EMC family (TC# 3.A.27) is also a member of this superfamily as is the YidC family (TC# 2.A.9) (McDowell et al., 2020).
2.A.9 - The Membrane Protein Insertase (YidC/Alb3/Oxa1) Family
3.A.19 - The TMS Recognition/Insertion Complex (TRC) Family
3.A.21 - The C-terminal Tail-Anchored Membrane Protein Biogenesis/ Insertion Complex (TAMP-B) Family
3.A.27 - The Endoplasmic Reticulum Membrane Protein Insertion Complex (EMC) Family